Reaction: ACYL-COA (MNXM491059) [side 1] = ACYL-COA (MNXM491059) [side 2]
Mass and charge balanced. Transport between compartments.

The same reaction in each source database:
- ModelSEED: ACYL-COA [outside] = ACYL-COA [inside]

Names: acyl-coenzyme A ester transporter (Peroxisomal); TRANS-RXNBWI-34.cx; acyl-coenzyme A ester transporter

Source identifiers: ModelSEED rxn38801
MetaNetX MNXR182553
